EIF3G: innate immunity interactions
Curated in InnateDB. Organism: Homo sapiens.

APP physically associates with EIF3G (physical association). protein array, PMID 21832049